Taurine and hypotaurine metabolism in an organism that the file does not name
Subsystem of OptFlux repository model iAL1006, a genome-scale metabolic model of an organism that the file does not name. It holds 3 reactions and 6 genes.

- 3-sulfino-L-alanine_C3H7NO4S -> L-cysteate_C3H7NO5S in the cytosol. spontaneous conversion, no gene assigned.
- L-cysteate_C3H7NO5S -> taurine_C2H7NO3S + CO2_CO2 in the cytosol. 3-sulfo-L-alanine carboxy-lyase (taurine-forming) (EC 4.1.1.15), encoded by (Pc16g00770 or Pc22g00970) or Pc13g09350.
- O2_O2 + 2-oxoglutarate_C5H6O5 + taurine_C2H7NO3S -> sulfite_H2O3S + aminoacetaldehyde_C2H5NO + succinate_C4H6O4 + CO2_CO2 in the cytosol. taurine, 2-oxoglutarate:O2 oxidoreductase (sulfite-forming) (EC 1.14.11.17), encoded by (Pc21g06600 or Pc20g01290) or Pc20g06210.

Genes: Pc16g00770, Pc22g00970, Pc13g09350, Pc21g06600, Pc20g01290, Pc20g06210